EC 2.1.1.275: gibberellin A9 O-methyltransferase (BRENDA)
Reaction: S-adenosyl-L-methionine + gibberellin a9 = S-adenosyl-L-homocysteine + methyl gibberellin A9
Class: Transferases > Transferring one-carbon groups > Methyltransferases
Synonyms: GA methyl transferase 1, GAMT1
MetaCyc pathways: gibberellin inactivation II (methylation)

Protein:
- Arabidopsis thaliana [Nir 2013]
- GAMT1 (F4JUY5); Arabidopsis thaliana [Varbanova 2007]

Natural substrates and products:
- S-adenosyl-L-methionine + gibberellin A9 -> S-adenosyl-L-homocysteine + methyl gibberellin A9 (methylation of gibberellins by the enzyme serves to deactivate gibberellins and initiate their degradation as the seeds mature); Arabidopsis thaliana [Varbanova 2007]

Substrates and products:
- S-adenosyl-L-methionine + gibberellin 1 -> S-adenosyl-L-homocysteine + methyl gibberellin A1 (25% of the activity compared to methylation of gibberellin A9); Arabidopsis thaliana [Varbanova 2007]
- S-adenosyl-L-methionine + gibberellin A19 -> S-adenosyl-L-homocysteine + methyl gibberellin A19 (19% of the activity compared to methylation of gibberellin A9); Arabidopsis thaliana [Varbanova 2007]
- S-adenosyl-L-methionine + gibberellin A20 -> S-adenosyl-L-homocysteine + methyl gibberellin A20 (95% of the activity compared to methylation of gibberellin A9); Arabidopsis thaliana [Varbanova 2007]
- S-adenosyl-L-methionine + gibberellin A3 -> S-adenosyl-L-homocysteine + methyl gibberellin A3 (80% of the activity compared to methylation of gibberellin A9); Arabidopsis thaliana [Varbanova 2007]
- S-adenosyl-L-methionine + gibberellin A34 -> S-adenosyl-L-homocysteine + methyl gibberellin A34 (46% of the activity compared to methylation of gibberellin A9); Arabidopsis thaliana [Varbanova 2007]
- S-adenosyl-L-methionine + gibberellin A4 -> S-adenosyl-L-homocysteine + methyl gibberellin A4 (69% of the activity compared to methylation of gibberellin A9); Arabidopsis thaliana [Varbanova 2007]
- S-adenosyl-L-methionine + gibberellin A51 -> S-adenosyl-L-homocysteine + methyl gibberellin A51 (32% of the activity compared to methylation of gibberellin A9); Arabidopsis thaliana [Varbanova 2007]
- S-adenosyl-L-methionine + gibberellin A9 -> S-adenosyl-L-homocysteine + methyl gibberellin A9 (gibberellin A9 i.e. (1R,4aR,4bR,7R,9aR,10S,10aR)-1-methyl-8-methylene-13-oxododecahydro-4a,1-(epoxymethano)-7,9a-methanobenzo[a]azulene-10-carboxylic acid; product: methyl gibberellin A9 i.e. methyl (1R,4aR,4bR,7R,9aR,10S,10aR)-1-methyl-8-methylene-13-oxododecahydro-4a,1-(epoxymethano)-7,9a-methanobenzo[a]azulene-10-carboxylate); Arabidopsis thaliana [Varbanova 2007]

Metals and ions:
- K+ (5 mM, 3fold activation); Arabidopsis thaliana [Varbanova 2007]

Activators (+):
- NH4+ (5 mM, 4fold activation); Arabidopsis thaliana [Varbanova 2007]

Inhibitors (-):
- Cu2+ (5 mM, more than 90% inhibition); Arabidopsis thaliana [Varbanova 2007]
- Fe2+ (5 mM, more than 90% inhibition); Arabidopsis thaliana [Varbanova 2007]
- Fe3+ (5 mM, more than 90% inhibition); Arabidopsis thaliana [Varbanova 2007]
- Zn2+ (5 mM, more than 90% inhibition); Arabidopsis thaliana [Varbanova 2007]

KM:
- 0.0054 mM for gibberellin a4 (pH 8.0, 30°C); Arabidopsis thaliana [Varbanova 2007]
- 0.0158 mM for gibberellin a9 (pH 8.0, 30°C); Arabidopsis thaliana [Varbanova 2007]

kcat:
- 0.01 s-1 for gibberellin a4 (pH 8.0, 30°C); Arabidopsis thaliana [Varbanova 2007]
- 0.026 s-1 for gibberellin a9 (pH 8.0, 30°C); Arabidopsis thaliana [Varbanova 2007]

kcat/KM:
- 1.6 mM-1 s-1 for gibberellin a9 (pH 8.0, 30°C); Arabidopsis thaliana [Varbanova 2007]
- 1.85 mM-1 s-1 for gibberellin a4 (pH 8.0, 30°C); Arabidopsis thaliana [Varbanova 2007]

Function:
- malfunction (GAMT1 null mutant shows reduced inhibition of germination, compared with the wild type, when placed on plates containing the gibberellin biosynthesis inhibitor ancymidol); Arabidopsis thaliana [Varbanova 2007]
- physiological function (methylation of gibberellins by the enzyme serves to deactivate gibberellins and initiate their degradation as the seeds mature); Arabidopsis thaliana [Varbanova 2007]
- physiological function (tomato plants overexpressing the enzyme exhibit typical gibberellin-deficiency phenotypes and increased tolerance to drought stress. Enzyme overexpression inhibits the expansion of leaf-epidermal cells, leading to the formation of smaller stomata with reduced stomatal pores); Arabidopsis thaliana [Nir 2013]

Expression:
- up-regulated (expressed mainly in whole siliques, peak transcript levels from the middle until the end of silique development); Arabidopsis thaliana [Varbanova 2007]

Source tissue:
- seed (GAMT1 expression is localized mostly to seed); Arabidopsis thaliana [Varbanova 2007]
- silique (expressed mainly in whole siliques, peak transcript levels from the middle until the end of silique development); Arabidopsis thaliana [Varbanova 2007]

Subunits:
- x * 40000, SDS-PAGE; Arabidopsis thaliana [Varbanova 2007]
- x * 41500, calculated from sequence; Arabidopsis thaliana [Varbanova 2007]

Molecular weight:
- 40000 Da (x * 40000, SDS-PAGE); Arabidopsis thaliana [Varbanova 2007]
- 41500 Da (x * 41500, calculated from sequence); Arabidopsis thaliana [Varbanova 2007]

pH optimum:
- 7.5; Arabidopsis thaliana [Varbanova 2007]

Temperature optimum:
- 30 °C (assay at); Arabidopsis thaliana [Varbanova 2007]

Cloning:
- expressed in Solanum lycopersicum; Arabidopsis thaliana [Nir 2013]
- expression in Escherichia coli, expression in Arabidopsis under the control of the 35S cauliflower mosaic virus promoter; Arabidopsis thaliana [Varbanova 2007]

Names used:
- GA methyl transferase 1; Arabidopsis thaliana [Nir 2013]
- GAMT1; Arabidopsis thaliana [Varbanova 2007, Nir 2013]

References:
[Varbanova 2007] Varbanova, M.; Yamaguchi, S.; Yang, Y.; McKelvey, K.; Hanada, A.; Borochov, R.; Yu, F.; Jikumaru, Y.; Ross, J.; Cortes, D.; Ma, C.J.; Noel, J.P.; Mander, L.; Shulaev, V.; Kamiya, Y.; Rodermel, S.; Weiss, D.; Pichersky, E. Methylation of gibberellins by Arabidopsis GAMT1 and GAMT2 (2007), Plant Cell, 19, 32-45.
[Nir 2013] Nir, I.; Moshelion, M.; Weiss, D. The Arabidopsis gibberellin methyl transferase 1 suppresses gibberellin activity, reduces whole-plant transpiration and promotes drought tolerance in transgenic tomato (2013), Plant Cell Environ., 37, 113-123.